RHEA:20541: Mg-13(1)-hydroxyprotoporphyrin 13-monomethyl ester + NADPH + O2 + H(+) = Mg-13(1)-oxoprotoporphyrin 13-monomethyl ester + NADP(+) + 2 H2O

Left side:
- Mg-13(1)-hydroxyprotoporphyrin 13-monomethyl ester [magnesium 131-hydroxyprotoporphyrin 13-monomethyl ester(1−)]: CHEBI:60489; formula C35H33MgN4O5, charge -1; SMILES C=CC1=C(C)C2=[N+]3C1=Cc1c(C)c(C(O)CC(=O)OC)c4n1[Mg-2]31n3c(c(C)c(C=C)c3=C2)=CC2=[N+]1C(=C4)C(CCC(=O)[O-])=C2C
- NADPH [NADPH(4−)]: CHEBI:57783; formula C21H26N7O17P3, charge -4; SMILES NC(=O)C1=CN([C@@H]2O[C@H](COP(=O)([O-])OP(=O)([O-])OC[C@H]3O[C@@H](n4cnc5c(N)ncnc54)[C@H](OP(=O)([O-])[O-])[C@@H]3O)[C@@H](O)[C@H]2O)C=CC1
- O2 [dioxygen]: CHEBI:15379; formula O2, charge 0; SMILES O=O
- H(+) [hydron]: CHEBI:15378; formula H, charge 1; SMILES [H+]
Right side:
- Mg-13(1)-oxoprotoporphyrin 13-monomethyl ester [magnesium 131-oxoprotoporphyrin 13-monomethyl ester(1−)]: CHEBI:60490; formula C35H31MgN4O5, charge -1; SMILES C=CC1=C(C)C2=[N+]3C1=Cc1c(C)c(C(=O)CC(=O)OC)c4n1[Mg-2]31n3c(c(C)c(C=C)c3=C2)=CC2=[N+]1C(=C4)C(CCC(=O)[O-])=C2C
- NADP(+) [NADP(3−)]: CHEBI:58349; formula C21H25N7O17P3, charge -3; SMILES NC(=O)c1ccc[n+]([C@@H]2O[C@H](COP(=O)([O-])OP(=O)([O-])OC[C@H]3O[C@@H](n4cnc5c(N)ncnc54)[C@H](OP(=O)([O-])[O-])[C@@H]3O)[C@@H](O)[C@H]2O)c1
- 2 x H2O [water]: CHEBI:15377; formula H2O, charge 0; SMILES O
Reaction SMILES (left to right): C=CC1=C(C)/C2=C/C3=[N+]4C(=CC5=C(C(O)CC(=O)OC)C(C)=C6/C=C7/C(C=C)=C(C)C8=[N+]7[Mg-2]4(N56)N2/C1=C\8)C(CCC(=O)[O-])=C3C.NC(=O)C1=CN([C@@H]2O[C@H](COP(=O)([O-])OP(=O)([O-])OC[C@H]3O[C@@H](N4C=NC5=C4N=CN=C5N)[C@H](OP(=O)([O-])[O-])[C@@H]3O)[C@@H](O)[C@H]2O)C=CC1.O=O.[H+]>>C=CC1=C(C)/C2=C/C3=[N+]4C(=CC5=C(C(=O)CC(=O)OC)C(C)=C6/C=C7/C(C=C)=C(C)C8=[N+]7[Mg-2]4(N56)N2/C1=C\8)C(CCC(=O)[O-])=C3C.NC(=O)C1=CC=C[N+]([C@@H]2O[C@H](COP(=O)([O-])OP(=O)([O-])OC[C@H]3O[C@@H](N4C=NC5=C4N=CN=C5N)[C@H](OP(=O)([O-])[O-])[C@@H]3O)[C@@H](O)[C@H]2O)=C1.[H]O[H].[H]O[H]
Status: approved, chemically balanced.
Cross-references: MetaCyc RXN-5283; KEGG R06266
Comment: RHEA:20541 part of RHEA:33235

Literature: PMID:12226378
